# mmu-miR-3093-3p

Organism: Mus musculus
Source: miRTarBase
Content: experimentally tested microRNA to target interactions; genes are those of the organism named

Weak evidence from HITS-CLIP, PMID 21258322 (5):
- Zfp617 (zinc finger protein 617)
- Nfatc4 (nuclear factor of activated T cells, cytoplasmic, calcineurin dependent 4)
- Abt1 (activator of basal transcription 1)
- Tmem178b (transmembrane protein 178B)
- Lypla1 (lysophospholipase 1)

Weak evidence from HITS-CLIP, PMID 23142080 (3):
Hecw1 Akap11 Spn
